Organism: Homo sapiens
Source: CORUM
Cell line: HEK293T cells
Purification: coimmunoprecipitation
Reference: PMID 27193190

Subunits (3):
- C9orf72 (C9orf72-SMCR8 complex subunit): Guanine nucleotide exchange factor C9orf72
- SMCR8 (SMCR8-C9orf72 complex subunit): Guanine nucleotide exchange protein SMCR8
- WDR41 (WD repeat domain 41): WD repeat-containing protein 41

Complex: C9orf72-SMCR8-WDR41 complex
The ALS (amyotrophic lateral sclerosis) and FTLD (frontotemporal lobar degeneration) associated protein C9orf72 interacts with SMCR8 and WDR41 to regulate the autophagy-lysosome pathway. WDR41 is tightly associated with the Golgi complex. WDR41 interacts with the C9orf72/SMCR8 dimer to form ternary complex, which then interacts with the FIP200/Ulk1/ATG13/ATG101 complex.
Functions: Golgi membrane; autophagy
Disease: Hexanucleotide repeat expansion in the C9orf72 gene has been shown to be the main cause of ALS (amyotrophic lateral sclerosis) / FTLD (frontotemporal lobar degeneration).
